Alg10, ALG10, alpha-1,2-glucosyltransferase (Macaca mulatta)

Lipid-related gene in the LIPID MAPS Proteome Database (LMP012966). Gene ID 245960. UniProt O88788.

Synonyms: KCR1; Alg10b;
Alternate names: putative Dol-P-Glc:Glc(2)Man(9)GlcNAc(2)-PP-Dol alpha-1,2-glucosyltransferase; potassium channel regulator 1; alpha-2-glucosyltransferase ALG10-B; alpha-1,2-glucosyltransferase ALG10-A; putative alpha-1,2-glucosyltransferase ALG10-B; asparagine-linked glycosylation protein 10 homolog B; asparagine-linked glycosylation 10, alpha-1,2-glucosyltransferase homolog B; asparagine-linked glycosylation 10 homolog B (yeast, alpha-1,2-glucosyltransferase);
Map Location: 7q34
EC Number: 2.4.1.256
Summary: regulatory component of non-inactivating K+ channels [RGD, Feb 2006]
KEGG pathways: Metabolic pathways; N-Glycan biosynthesis; N-glycan precursor biosynthesis
Reactome pathways: Asparagine N-linked glycosylation; Biosynthesis of the N-glycan precursor (dolichol lipid-linked oligosaccharide, LLO) and transfer to a nascent protein; Metabolism of proteins; Post-translational protein modification
GO function: potassium channel regulator activity (IMP); transferase activity, transferring hexosyl groups (IEA)
GO component: integral component of membrane (IEA); plasma membrane (IEA)
Domains: Alg10